Pathway: tricarboxylic acid cycle
Organism: Acinetobacter baumannii (strain SDF)

Class: Carbohydrate metabolism

Sub-pathway: succinate from succinyl-CoA (ligase route)
Step 1 of 1: Succinate--CoA ligase [ADP-forming] subunit beta, gene sucC (ABSDF0778), UniProt B0VSL0, EC 6.2.1.5
  succinyl-CoA + ADP + phosphate => succinate + ATP + CoA [RHEA:17661]
  succinyl-CoA + GDP + phosphate => GTP + succinate + CoA [RHEA:22120]
  Cofactors: Mg(2+)
  Evidence for the pathway: by sequence model
